Pathway figure: Diagram illustrates how Fasn inhibition improves erectile dysfunction in spontaneously hypertensive rats
Paper: Fatty acid synthase inhibition improves hypertension-induced erectile dysfunction by suppressing oxidative stress and NLRP3 inflammasome-dependent pyroptosis through activating the Nrf2/HO-1 pathway. Jiaochen Luan, et al. Front Immunol. 2024;15(NA). PMC11772187, F12
Candidate Homo sapiens genes, from OCR of the figure and alias matching: HMOX1, GABPA, NFE2L2, SOD1, SOD2, SOD3, FASN, PPARA, PPARD, PPARG, CD36, FAT1, SGSM3, NOS3, ENO4, IL1A, IL1B, IL18, NLRP3

Caption: The Diagram illustrates how Fasn inhibition improves erectile dysfunction in spontaneously hypertensive rats. By conducting transcriptomic sequencing and metabolomic sequencing of penile corpus cavernosum tissues, the lipid metabolism pathway and hub gene Fasn were identified. Fasn is involved in the pathological process of hypertension-induced ED through inhibition of the Nrf2/HO-1 pathway, leading to ROS accumulation and NLRP3 inflammasome-mediated pyroptosis. The Fasn inhibitor C75 improves erectile function through reducing oxidative stress and inhibiting NLRP3 inflammasome-dependent pyroptosis via activating the Nrf2/HO-1 signaling pathway
